propyleneimine
Rattus norvegicus, Comparative Toxicogenomics Database, MeSH C031132

Propyleneimine results in increased activity of protein:
- Hexb (PMID 3092401)
